Cas scaffold protein family
Organism: Homo sapiens
Source: HGNC, mainclass

Members (4):
- BCAR1, CASS4, EFS, NEDD9